protein phosphatase
KEGG ortholog K23534
Symbol: PP2CHN
EC: 3.1.3.16

Pathways:
Toxoplasmosis (map05145)

Functional classification:
Enzymes > 3. Hydrolases > 3.1  Acting on ester bonds > 3.1.3  Phosphoric-monoester hydrolases > 3.1.3.16  protein-serine/threonine phosphatase

Cross-references:
GO: 0004722

References:
Gilbert LA et al. Toxoplasma gondii targets a protein phosphatase 2C to the nuclei of infected host cells. Eukaryot Cell 6:73-83 (2007) PMID:17085638
